A KEGG BRITE hierarchy (part 14 of 34)

## 1. Oxidoreductase reactions
  1.16.2 With a cytochrome as acceptor
    1.16.2.1
      R05318 Ferrocytochrome c + Fe3+  Ferricytochrome c + Fe2+
  1.16.3 With oxygen as acceptor
    1.16.3.1
      R00078 Oxygen + 4 Fe2+ + 4 H+  4 Fe3+ + 2 H2O
    1.16.3.2
      R13250 4 Fe2+ + Oxygen + 6 H2O  4 Iron(III) oxide-hydroxide + 8 H+
      R13251 2 Fe2+ + Oxygen + 4 H2O  2 Iron(III) oxide-hydroxide + 4 H+ + Hydrogen peroxide
      R13252 2 Fe2+ + Hydrogen peroxide + 2 H2O  2 Iron(III) oxide-hydroxide + 4 H+
    1.16.3.3
      R11880 4 Manganese(2+) + 2 Oxygen + 4 H2O  4 Mn(IV)O2 + 8 H+
      R11881 4 Manganese(2+) + Oxygen + 4 H+  4 Manganese(3+) + 2 H2O
      R11882 4 Manganese(3+) + Oxygen + 6 H2O  4 Mn(IV)O2 + 12 H+
    1.16.3.4
      R12925 4 Cu+ + 4 H+ + Oxygen  4 Cu2+ + 2 H2O
  1.16.8
    1.16.8.-
      R05218 2 Cob(II)yrinate a,c diamide + Reduced FMN  2 Cob(I)yrinate a,c diamide + FMN + 2 H+
1.17 Acting on CH or CH2 groups
  1.17.1 With NAD+ or NADP+ as acceptor
    1.17.1.1
      R03391 CDP-4-dehydro-3,6-dideoxy-D-glucose + NAD+ + H2O  CDP-4-dehydro-6-deoxy-D-glucose + NADH + H+
      R03392 CDP-4-dehydro-3,6-dideoxy-D-glucose + NADP+ + H2O  CDP-4-dehydro-6-deoxy-D-glucose + NADPH + H+
    1.17.1.3
      R06532 Leucocyanidin + NADPH + H+  (+)-Catechin + NADP+ + H2O
      R06533 Leucodelphinidin + NADPH + H+  (+)-Gallocatechin + NADP+ + H2O
      R06615 cis-3,4-Leucopelargonidin + NADPH + H+  Afzelechin + NADP+ + H2O
    1.17.1.4
      R02103 Xanthine + NAD+ + H2O  Urate + NADH + H+
      R01768 Hypoxanthine + NAD+ + H2O  Xanthine + NADH + H+
      R12987 Adenine + NAD+ + H2O  8-Hydroxyadenine + NADH + H+
      R12988 8-Hydroxyadenine + NAD+ + H2O  2,8-Dihydroxyadenine + NADH + H+
    1.17.1.5
      R01720 Nicotinate + NADP+ + H2O  6-Hydroxynicotinate + NADPH + H+
    1.17.1.8
      R04198 2,3,4,5-Tetrahydrodipicolinate + NAD+ + H2O  (2S,4S)-4-Hydroxy-2,3,4,5-tetrahydrodipicolinate + NADH + H+
      R04199 2,3,4,5-Tetrahydrodipicolinate + NADP+ + H2O  (2S,4S)-4-Hydroxy-2,3,4,5-tetrahydrodipicolinate + NADPH + H+
    1.17.1.9
      R00519 Formate + NAD+  H+ + CO2 + NADH
    1.17.1.10
      R00134 Formate + NADP+  CO2 + NADPH + H+
    1.17.1.11
      R11818 2 Formate + NAD+ + 2 Oxidized ferredoxin  2 CO2 + NADH + H+ + 2 Reduced ferredoxin
  1.17.2 With a cytochrome as acceptor
    1.17.2.1
      R09473 Nicotinate + H2O + 2 Ferricytochrome  6-Hydroxynicotinate + 2 Ferrocytochrome + 2 H+
    1.17.2.2
      R09938 Lupanine + 2 Ferricytochrome c + H2O  17-Hydroxylupanine + 2 Ferrocytochrome c + 2 H+
    1.17.2.3
      R03215 Formate + 2 Ferricytochrome c-553  CO2 + 2 Ferrocytochrome c-553 + H+
  1.17.3 With oxygen as acceptor
    1.17.3.1
      R02816 Pterin + Oxygen  Isoxanthopterin
    1.17.3.2
      R02107 Xanthine + H2O + Oxygen  Urate + Hydrogen peroxide
      R00069 Hydantoin-5-propionate + Hydrogen peroxide  4-Imidazolone-5-propanoate + Oxygen + H2O
      R01769 Hypoxanthine + Oxygen + H2O  Xanthine + Hydrogen peroxide
      R07942 1-Methylxanthine + H2O + Oxygen  1-Methyluric acid + Hydrogen peroxide
      R07977 1,7-Dimethylxanthine + Oxygen + H2O  1,7-Dimethyluric acid + Hydrogen peroxide
      R07978 Theobromine + H2O + Oxygen  3,7-Dimethyluric acid + Hydrogen peroxide
      R07979 7-Methylxanthine + Oxygen + H2O  7-Methyluric acid + Hydrogen peroxide
      R08235 6-Mercaptopurine + 2 H2O + 2 Oxygen  6-Thiourate + 2 Hydrogen peroxide
      R12989 Adenine + H2O + Oxygen  8-Hydroxyadenine + Hydrogen peroxide
      R12990 8-Hydroxyadenine + H2O + Oxygen  2,8-Dihydroxyadenine + Hydrogen peroxide
    1.17.3.3
      R07221 6-Hydroxynicotinate + H2O + Oxygen  2,6-Dihydroxynicotinate + Hydrogen peroxide
    1.17.3.4
      R04327 2 Juglone + Oxygen  2 3,5-Dihydroxy-1,4-naphthoquinone
      R11495 Juglone + H2O  Naphthalene-1,2,4,8-tetrol
      R11496 2 Naphthalene-1,2,4,8-tetrol + Oxygen  2 3,5-Dihydroxy-1,4-naphthoquinone + 2 H2O
    1.17.3.5
      R13285 4-Oxocyclohexanecarboxylate + Oxygen  4-Oxocyclohex-2-ene-1-carboxylate + Hydrogen peroxide
  1.17.4 With a disulfide as acceptor
    1.17.4.1
      R04294 2'-Deoxyribonucleoside diphosphate + Thioredoxin disulfide + H2O  Ribonucleoside diphosphate + Thioredoxin
      R02017 dADP + Thioredoxin disulfide + H2O  Thioredoxin + ADP
      R02018 dUDP + Thioredoxin disulfide + H2O  Thioredoxin + UDP
      R02019 dGDP + Thioredoxin disulfide + H2O  GDP + Thioredoxin
      R02024 dCDP + Thioredoxin disulfide + H2O  Thioredoxin + CDP
      R08363 2'-Deoxyribonucleoside diphosphate + Tryparedoxin disulfide + H2O  Ribonucleoside diphosphate + Tryparedoxin
      R08364 2'-Deoxyribonucleoside diphosphate + Trypanothione disulfide + H2O  Ribonucleoside diphosphate + Trypanothione
      R11893 5-Fluorodeoxyuridine diphosphate + Thioredoxin disulfide + H2O  5-Fluorouridine diphosphate + Thioredoxin
    1.17.4.2
      R04315 Deoxynucleoside triphosphate + Thioredoxin disulfide + H2O  Ribonucleoside triphosphate + Thioredoxin
      R02014 dATP + Thioredoxin disulfide + H2O  ATP + Thioredoxin
      R02020 dGTP + Thioredoxin disulfide + H2O  GTP + Thioredoxin
      R02022 dCTP + Thioredoxin disulfide + H2O  CTP + Thioredoxin
      R02023 dUTP + Thioredoxin disulfide + H2O  UTP + Thioredoxin
    1.17.4.4
      R03511 Phylloquinone + Oxidized dithiothreitol + H2O  Vitamin K1 epoxide + Dithiothreitol
      R03645 Vitamin K + Oxidized dithiothreitol + H2O  Vitamin K epoxide + Dithiothreitol
      R09992 2,3-Epoxymenaquinone + Dithiothreitol  Menaquinone + Oxidized dithiothreitol + H2O
    1.17.4.5
      R03512 3-Hydroxy-vitamin K + Oxidized dithiothreitol  Vitamin K1 epoxide + Dithiothreitol
      R05830 2-Hydroxy-vitamin K + Oxidized dithiothreitol  Vitamin K1 epoxide + Dithiothreitol
  1.17.5 With a quinone or similar compound as acceptor
    1.17.5.1
      R07222 Phenylacetyl-CoA + H2O + 2 Quinone  Phenylglyoxylyl-CoA + 2 Hydroquinone
    1.17.5.2
      R07980 Caffeine + Ubiquinone + H2O  1,3,7-Trimethyluric acid + Ubiquinol
    1.17.5.3
      R09494 Formate + Quinone  CO2 + Hydroquinone
  1.17.7 With an iron-sulfur protein as acceptor
    1.17.7.1
      R08689 2-C-Methyl-D-erythritol 2,4-cyclodiphosphate + 2 Reduced ferredoxin  1-Hydroxy-2-methyl-2-butenyl 4-diphosphate + H2O + 2 Oxidized ferredoxin
    1.17.7.2
      R09071 7(1)-Hydroxychlorophyll a + 2 Reduced ferredoxin + 2 H+  Chlorophyll a + 2 Oxidized ferredoxin + H2O
    1.17.7.3
      R10859 1-Hydroxy-2-methyl-2-butenyl 4-diphosphate + H2O + Oxidized flavodoxin  2-C-Methyl-D-erythritol 2,4-cyclodiphosphate + Reduced flavodoxin
    1.17.7.4
      R05884 1-Hydroxy-2-methyl-2-butenyl 4-diphosphate + 2 Reduced ferredoxin + 2 H+  Isopentenyl diphosphate + 2 Oxidized ferredoxin + H2O
      R08210 Dimethylallyl diphosphate + 2 Oxidized ferredoxin + H2O  1-Hydroxy-2-methyl-2-butenyl 4-diphosphate + 2 Reduced ferredoxin + 2 H+
  1.17.8 With a flavin as acceptor
    1.17.8.1
      R11401 Squalene + FAD + H2O  Hydroxysqualene + FADH2
  1.17.9 With a copper protein as acceptor
    1.17.9.1
      R02675 4-Cresol + 4 Oxidized azurin + H2O  4-Hydroxybenzaldehyde + 4 Reduced azurin + 4 H+
      R12133 4-Cresol + 2 Oxidized azurin + H2O  p-Hydroxybenzyl alcohol + 2 Reduced azurin + 2 H+
      R12134 p-Hydroxybenzyl alcohol + 2 Oxidized azurin  4-Hydroxybenzaldehyde + 2 Reduced azurin + 2 H+
      R11194 2,4-Dimethylphenol + 4 Oxidized azurin + H2O  4-Hydroxy-3-methylbenzaldehyde + 4 Reduced azurin + 4 H+
    1.17.9.2
      R12653 (+)-Pinoresinol + 2 Oxidized azurin + H2O  (+)-6-Hydroxypinoresinol + 2 Reduced azurin + 2 H+
  1.17.98 With other, known, physiological acceptors
    1.17.98.2
      R10437 S-Adenosyl-L-methionine + 7-(Hydroxymethyl)bacteriochlorophyllide c + H2O  7-(Dihydroxymethyl)bacteriochlorophyllide c + 5'-Deoxyadenosine + L-Methionine
      R11484 S-Adenosyl-L-methionine + Bacteriochlorophyllide c + H2O  7-(Hydroxymethyl)bacteriochlorophyllide c + 5'-Deoxyadenosine + L-Methionine
      R11709 7-(Dihydroxymethyl)bacteriochlorophyllide c  Bacteriochlorophyllide e + H2O
      R11710 2 S-Adenosyl-L-methionine + Bacteriochlorophyllide c + H2O  Bacteriochlorophyllide e + 2 5'-Deoxyadenosine + 2 L-Methionine
    1.17.98.3
      R10797 Formate + Coenzyme F420  CO2 + Reduced coenzyme F420
    1.17.98.4
      R09481 Formate + Oxidized hydrogenase  CO2 + Reduced hydrogenase
    1.17.98.5
      R12754 Formate + 2 H+  CO2 + Hydrogen
  1.17.99 With unknown physiological acceptors
    1.17.99.2
      R05745 Ethylbenzene + H2O + Acceptor  (S)-1-Phenylethanol + Reduced acceptor
    1.17.99.3
      R07374 (25R)-3alpha,7alpha,12alpha-Trihydroxy-5beta-cholestan-26-oyl-CoA + H2O + Acceptor  (24R,25R)-3alpha,7alpha,12alpha,24-Tetrahydroxy-5beta-cholestanoyl-CoA + Reduced acceptor
      R08735 (25S)-3alpha,7alpha,12alpha-Trihydroxy-5beta-cholestan-26-oyl-CoA + Acceptor  (24E)-3alpha,7alpha,12alpha-Trihydroxy-5beta-cholest-24-enoyl-CoA + Reduced acceptor
      R08740 (25S)-3alpha,7alpha-Dihydroxy-5beta-cholestanoyl-CoA + Acceptor  (24E)-3alpha,7alpha-Dihydroxy-5beta-cholest-24-enoyl-CoA + Reduced acceptor
    1.17.99.4
      R00976 Uracil + Acceptor + H2O  Barbiturate + Reduced acceptor
      R01413 Thymine + Acceptor + H2O  5-Methylbarbiturate + Reduced acceptor
    1.17.99.6
      R12500 tRNA queuine + Acceptor + H2O  Epoxyqueuosine in tRNA + Reduced acceptor
    1.17.99.8
      R12591 (S)-Limonene + H2O + Acceptor  (-)-Perillyl alcohol + Reduced acceptor
      R12592 (R)-Limonene + H2O + Acceptor  (+)-Perillyl alcohol + Reduced acceptor
    1.17.99.9
      R07412 Heme O + H2O + 2 Acceptor  Heme A + 2 Reduced acceptor
      R12682 Heme I + Acceptor + H2O  Hydroxyheme I + Reduced acceptor
      R12683 Hydroxyheme I  Heme A + H2O
    1.17.99.10
      R12677 Cholest-4-en-3-one + Acceptor + H2O  25-Hydroxycholest-4-en-3-one + Reduced acceptor
    1.17.99.11
      R12678 3-Oxo-Delta1-steroid + Acceptor + H2O  Steroid 1,3-dione + Reduced acceptor
      R12679 3-Oxo-Delta1-steroid + H2O  1-Hydroxy-3-oxo-steroid
      R12680 1-Hydroxy-3-oxo-steroid + Acceptor  Steroid 1,3-dione + Reduced acceptor
  1.17.- Acting on CH or CH2 groups
    1.17.-.-
      R05495 Ethylbenzene + H2O  1-Phenylethanol + 2 H+
1.18 Acting on iron-sulfur proteins as donors
  1.18.1 With NAD+ or NADP+ as acceptor
    1.18.1.1
      R02000 2 Reduced rubredoxin + NAD+ + H+  2 Oxidized rubredoxin + NADH
    1.18.1.2
      R01195 2 Reduced ferredoxin + NADP+ + H+  2 Oxidized ferredoxin + NADPH
      R10159 2 Reduced adrenal ferredoxin + NADP+ + H+  2 Oxidized adrenal ferredoxin + NADPH
    1.18.1.3
      R05875 2 Reduced [2Fe-2S] ferredoxin + NAD+ + H+  2 Oxidized [2Fe-2S] ferredoxin + NADH
      R02000 2 Reduced rubredoxin + NAD+ + H+  2 Oxidized rubredoxin + NADH
    1.18.1.4
      R02000 2 Reduced rubredoxin + NAD+ + H+  2 Oxidized rubredoxin + NADH
      R02002 2 Reduced rubredoxin + NADP+ + H+  2 Oxidized rubredoxin + NADPH
    1.18.1.5
      R10048 Reduced putidaredoxin + NAD+  Oxidized putidaredoxin + NADH + H+
    1.18.1.6
      R10159 2 Reduced adrenal ferredoxin + NADP+ + H+  2 Oxidized adrenal ferredoxin + NADPH
    1.18.1.7
      R05875 2 Reduced [2Fe-2S] ferredoxin + NAD+ + H+  2 Oxidized [2Fe-2S] ferredoxin + NADH
      R12422 2 Reduced [2Fe-2S] ferredoxin + NADP+ + H+  2 Oxidized [2Fe-2S] ferredoxin + NADPH
  1.18.6 With dinitrogen as acceptor
    1.18.6.1
      R05185 16 ATP + Nitrogen + 8 Reduced ferredoxin + 8 H+ + 16 H2O  16 Orthophosphate + 16 ADP + 8 Oxidized ferredoxin + 2 Ammonia + Hydrogen
      R00002 16 ATP + 16 H2O + 8 Reduced ferredoxin  8 e- + 16 Orthophosphate + 16 ADP + 8 Oxidized ferredoxin
      R00067 2 e- + 2 H+  Hydrogen
      R00153 Hydrazine + 2 e- + 2 H+  2 Ammonia
      R02802 Nitrogen + 2 e- + 2 H+  Diimine
      R04782 Diimine + 2 e- + 2 H+  Hydrazine
      R05496 Acetylene + Reduced ferredoxin + 2 H+ + ATP + H2O  Ethylene + Oxidized ferredoxin + ADP + Orthophosphate
    1.18.6.2
      R12084 12 Reduced ferredoxin + 12 H+ + Nitrogen + 40 ATP + 40 H2O  12 Oxidized ferredoxin + 3 Hydrogen + 2 Ammonia + 40 ADP + 40 Orthophosphate
1.19 Acting on reduced flavodoxin as donor
  1.19.1 With NAD+ or NADP+ as acceptor
    1.19.1.1
      R11485 Reduced flavodoxin + NADP+  Oxidized flavodoxin + NADPH + H+
  1.19.6 With dinitrogen as acceptor
    1.19.6.1
      R05186 16 ATP + Nitrogen + 4 Reduced flavodoxin + 16 H2O  16 Orthophosphate + 16 ADP + 4 Oxidized flavodoxin + 2 Ammonia + Hydrogen
1.20 Acting on phosphorus or arsenic in donors
  1.20.1 With NAD+ or NADP+ as acceptor
    1.20.1.1
      R05746 Phosphonic acid + NAD+ + H2O  Orthophosphate + NADH + H+
    1.20.1.2
      R13633 Phosphonic acid + AMP + NAD+  ADP + NADH + H+
  1.20.2 With a cytochrome as acceptor
    1.20.2.1
      R09787 Arsenite + H2O + 2 Ferricytochrome c  Arsenate ion + 2 Ferrocytochrome c + 2 H+
  1.20.4 With disulfide as acceptor
    1.20.4.1
      R05747 Arsenate ion + Glutaredoxin  Arsenite + Glutaredoxin disulfide
    1.20.4.2
      R05748 Methylarsonate + 2 Glutathione  Methanearsonous acid + Glutathione disulfide + H2O
    1.20.4.4
      R10927 Arsenate ion + Thioredoxin  Arsenite + Thioredoxin disulfide + H2O
  1.20.9 With a copper protein as acceptor
    1.20.9.1
      R05751 Arsenite + H2O + 2 Oxidized azurin  Arsenate ion + 2 Reduced azurin + 2 H+
      R09787 Arsenite + H2O + 2 Ferricytochrome c  Arsenate ion + 2 Ferrocytochrome c + 2 H+
  1.20.99 With unknown physiological acceptors
    1.20.99.1
      R05752 Arsenite + Acceptor  Arsenate ion + Reduced acceptor
1.21 Catalysing the reaction X-H + Y-H = X-Y
  1.21.1 With NAD+ or NADP+ as acceptor
    1.21.1.1
      R09521 L-Tyrosine + NADP+ + Iodide  3-Iodo-L-tyrosine + NADPH
      R09522 3-Iodo-L-tyrosine + NADP+ + Iodide  3,5-Diiodo-L-tyrosine + NADPH
      R10059 L-Tyrosine + 2 NADP+ + 2 Iodide  3,5-Diiodo-L-tyrosine + 2 NADPH
    1.21.1.2
      R05276 4-Chlorobenzoyl-CoA + Hydrochloric acid + NADP+  2,4-Dichlorobenzoyl-CoA + NADPH + H+
  1.21.3 With oxygen as acceptor
    1.21.3.1
      R04872 delta-(L-2-Aminoadipyl)-L-cysteinyl-D-valine + Oxygen  Isopenicillin N + 2 H2O
    1.21.3.2
      R00044 2 Columbamine + Oxygen  2 Berberine + 2 H2O
    1.21.3.3
      R03831 (S)-Reticuline + Oxygen  (S)-Scoulerine + Hydrogen peroxide
    1.21.3.4
      R00060 Oxygen + 2 Sulochrin  2 (+)-Bisdechlorogeodin + 2 H2O
    1.21.3.5
      R00061 Oxygen + 2 Sulochrin  2 (-)-Bisdechlorogeodin + 2 H2O
    1.21.3.6
      R08008 2',4,4',6'-Tetrahydroxychalcone 4'-O-glucoside + Oxygen  Aureusidin 6-O-glucoside + H2O
      R08009 2',3,4,4',6'-Peptahydroxychalcone 4'-O-glucoside + Oxygen  Bracteatin 6-O-glucoside + H2O
      R08010 2 2',3,4,4',6'-Peptahydroxychalcone 4'-O-glucoside + Oxygen  2 Aureusidin 6-O-glucoside + 2 H2O
      R07224 Naringenin chalcone + Oxygen  Aureusidin + H2O
      R07225 2 Eriodictyol chalcone + Oxygen  2 Aureusidin + 2 H2O
      R08005 Eriodictyol chalcone + Oxygen  Bracteatin + H2O
    1.21.3.7
      R12101 Cannabigerolate + Oxygen  Delta9-Tetrahydrocannabinolate + Hydrogen peroxide
    1.21.3.8
      R10160 Cannabigerolate + Oxygen  Cannabidiolic acid + Hydrogen peroxide
    1.21.3.10
      R11014 Hercynine + L-Cysteine + Oxygen  S-(Hercyn-2-yl)-L-cysteine S-oxide + H2O
    1.21.3.11
      R13344 Stemmadenine acetate + Oxygen  Precondylocarpine acetate + Hydrogen peroxide
  1.21.4 With a disulfide as acceptor
    1.21.4.1
      R02825 5-Aminopentanoate  D-Proline
    1.21.4.2
      R07226 Acetyl phosphate + Ammonia + Thioredoxin disulfide + H2O  Glycine + Orthophosphate + Thioredoxin
    1.21.4.3
      R07227 Acetyl phosphate + Methylamine + Thioredoxin disulfide + H2O  Sarcosine + Orthophosphate + Thioredoxin
    1.21.4.4
      R07228 Acetyl phosphate + Trimethylamine + Thioredoxin disulfide + H2O  Betaine + Orthophosphate + Thioredoxin
    1.21.4.5
      R05402 Tetrachlorohydroquinone + 2 Glutathione  2,3,6-Trichlorohydroquinone + Glutathione disulfide + Hydrochloric acid
      R05403 2,3,6-Trichlorohydroquinone + 2 Glutathione  2,6-Dichlorohydroquinone + Glutathione disulfide + Hydrochloric acid
  1.21.98 With other, known, physiological acceptors
    1.21.98.1
      R08588 Dehypoxanthine futalosine + S-Adenosyl-L-methionine  Cyclic dehypoxanthine futalosine + 5'-Deoxyadenosine + L-Methionine
    1.21.98.2
      R09566 4 2-Imino-3-(7-chloroindol-3-yl)propanoate + Oxygen  2 3,4-Bis(7-chloroindol-3-yl)pyrrole-2,5-dicarboxylate + 2 Ammonia + 2 H2O
    1.21.98.3
      R06268 Magnesium protoporphyrin monomethyl ester + S-Adenosyl-L-methionine + H2O  13(1)-Hydroxy-magnesium-protoporphyrin IX 13-monomethyl ester + 5'-Deoxyadenosine + L-Methionine
      R06269 13(1)-Hydroxy-magnesium-protoporphyrin IX 13-monomethyl ester + S-Adenosyl-L-methionine  13(1)-Oxo-magnesium-protoporphyrin IX 13-monomethyl ester + 5'-Deoxyadenosine + L-Methionine
      R06270 13(1)-Oxo-magnesium-protoporphyrin IX 13-monomethyl ester + S-Adenosyl-L-methionine  Divinylprotochlorophyllide + 5'-Deoxyadenosine + L-Methionine
      R11494 Magnesium protoporphyrin monomethyl ester + 3 S-Adenosyl-L-methionine + H2O  Divinylprotochlorophyllide + 3 5'-Deoxyadenosine + 3 H2O
    1.21.98.5
      R13130 2 2,3-Bis-(O-phytanyl)-sn-glycero-phospholipid + 4 S-Adenosyl-L-methionine + 2 Reduced acceptor  Glycerol dibiphytanyl glycerol tetraether phospholipid + 4 L-Methionine + 4 5'-Deoxyadenosine + 2 Acceptor
      R13131 2,3-Bis-(O-phytanyl)-sn-glycero-phospholipid + 2 S-Adenosyl-L-methionine + Reduced acceptor  Macrocyclic archaeol phospholipid + 2 L-Methionine + 2 5'-Deoxyadenosine + Acceptor
  1.21.99 With unknown physiological acceptors
    1.21.99.1
      R04080 beta-Cyclopiazonate + Acceptor  Cyclopiazonic acid + Reduced acceptor
    1.21.99.3
      R07230 3,3',5'-Triiodo-L-thyronine + Iodide + Acceptor + H+  Thyroxine + Reduced acceptor
    1.21.99.4
      R03734 Thyroxine + Reduced acceptor  Triiodothyronine + Iodide + Acceptor + H+
    1.21.99.5
      R05753 Trichloroethene + Cl- + Acceptor  Tetrachloroethene + Reduced acceptor
      R05499 Tetrachloroethene + 2 H+  Trichloroethene + Hydrochloric acid
      R05500 Trichloroethene + 2 H+  trans-1,2-Dichloroethene + Hydrochloric acid
      R05501 Trichloroethene + 2 H+  cis-1,2-Dichloroethene + Hydrochloric acid
1.23 Reducing C-O-C group as acceptor
  1.23.1 With NADH or NADPH as donor
    1.23.1.1
      R10225 Lariciresinol + NADP+  (+)-Pinoresinol + NADPH + H+
    1.23.1.2
      R10226 Secoisolariciresinol + NADP+  Lariciresinol + NADPH + H+
    1.23.1.3
      R10227 (-)-Lariciresinol + NADP+  (-)-Pinoresinol + NADPH + H+
    1.23.1.4
      R10228 (+)-Secoisolariciresinol + NADP+  (-)-Lariciresinol + NADPH + H+
    1.23.1.-
      R07739 Medicarpin + NADPH + H+  (-)-Vestitol + NADP+
  1.23.5 With a quinone or similar compound as acceptor
    1.23.5.1
      R07178 Violaxanthin + Ascorbate  Antheraxanthin + Dehydroascorbate + H2O
      R07179 Antheraxanthin + Ascorbate  Zeaxanthin + Dehydroascorbate + H2O
      R10055 Violaxanthin + 2 Ascorbate  Zeaxanthin + 2 Dehydroascorbate + 2 H2O
1.97 Other oxidoreductases
  1.97.1 Sole sub-subclass for oxidoreductases that do not belong in the other subclasses
    1.97.1.1
      R03575 Chloric acid + Reduced acceptor  Chlorous acid + Acceptor + H2O
    1.97.1.4
      R04710 S-Adenosyl-L-methionine + Dihydroflavodoxin + Protein glycine  5'-Deoxyadenosine + L-Methionine + Flavodoxin semiquinone + Protein glycin-2-yl radical
    1.97.1.9
      R07229 Selenite + H2O + Ferricytochrome c  Selenate + Ferrocytochrome c
    1.97.1.12
      R09542 Reduced plastocyanin + Oxidized ferredoxin + hn  Oxidized plastocyanin + Reduced ferredoxin
    1.97.1.13
      R13385 Alkanesulfonate + H2O + 2 Oxidized ferredoxin  Aldehyde + Sulfite + 2 Reduced ferredoxin
      R13386 Aldehyde + H2O + Oxidized ferredoxin  Carboxylate + 2 Reduced ferredoxin + H+
      R13387 Alkanesulfonate + 2 H2O + 4 Oxidized ferredoxin  Carboxylate + Sulfite + 4 Reduced ferredoxin + H+
    1.97.1.14
      R13388 p-Benzoquinone + Selenite + H2O + 2 H+  Hydroquinone + Selenate
    1.97.1.15
      R13439 2-Polyprenylphenol + Prephenate + Acceptor  2-Polyprenyl-6-hydroxyphenol + Phenylpyruvate + CO2 + Reduced acceptor
      R13440 2-Polyprenyl-6-methoxyphenol + Prephenate + Acceptor  2-Methoxy-6-all-trans-polyprenyl-1,4-benzoquinol + Phenylpyruvate + CO2 + Reduced acceptor
      R13441 5-Methoxy-2-methyl-3-(all-trans-polyprenyl)benzene-1,4-diol + Prephenate + Acceptor  3-Demethylubiquinol + Phenylpyruvate + CO2 + Reduced acceptor
    1.97.1.-
      R05497 1,1-Dichloro-2,2-bis(4-chlorophenyl)ethylene  1-Chloro-2,2-bis(4'-chlorophenyl)ethylene + Cl-
      R05498 Vinyl chloride + 2 H+  Ethylene + Hydrochloric acid
      R05502 trans-1,2-Dichloroethene + 2 H+  Vinyl chloride + Hydrochloric acid
      R05503 cis-1,2-Dichloroethene + 2 H+  Vinyl chloride + Hydrochloric acid
      R05504 5-Chloro-2-hydroxymuconic semialdehyde + H+  2-Hydroxymuconate semialdehyde + Cl-
      R05505 2,4-Dichlorophenoxyacetate + H+ + 2 e-  4-Chlorophenoxyacetate + Cl-
      R06876 Tetrabromobisphenol A  Tribromobisphenol A + Hydrobromic acid
      R06877 Tribromobisphenol A  Dibromobisphenol A + Hydrobromic acid
      R06878 Dibromobisphenol A  Monobromobisphenol A + Hydrobromic acid
      R06879 Monobromobisphenol A  Bisphenol A + Hydrobromic acid
      R07794 2,4-Dichloroaniline + 2 H+  4-Chloroaniline + Hydrochloric acid
      R09154 1,1,1-Trichloroethane  1,1-Dichloroethane + Hydrochloric acid
      R09155 1,1-Dichloroethane  Chloroethane + Hydrochloric acid
1.-
  1.-.-
    1.-.-.-
      R04979 Bilirubin beta-diglucuronide + 2 H2O + 3 Reduced acceptor  D-Urobilinogen + 2 D-Glucuronate + 3 Acceptor
      R05668 ATP + NAD+  3'-Keto-3'-deoxy-ATP + NADH + H+
      R08014 Trinitrotoluene + 2 NADPH + 2 H+  4-Hydroxylamino-2,6-dinitrotoluene + 2 NADP+ + H2O
      R08017 Trinitrotoluene + 2 NADH + 2 H+  4-Hydroxylamino-2,6-dinitrotoluene + 2 NAD+ + H2O
      R08042 Trinitrotoluene + 2 NADH + 2 H+  2-Hydroxylamino-4,6-dinitrotoluene + 2 NAD+ + H2O
      R08142 Ecdysone  26-Hydroxyecdysone
      R10127 Biotin sulfoxide + NADPH + H+  Biotin + NADP+ + H2O
      R12415 2 N-Methyl-cyclo(L-Trp-L-Phe)  (-)-Ditryptophenaline
      R12438 Histidyltryptophyldiketopiperazine  Dehydrohistidyltryptophyldiketopiperazine
      R12440 Roquefortine D  Roquefortine C
      R13564 Oxidized ceramide  Dihydroceramide

## 2. Transferase reactions
2.1 Transferring one-carbon groups
  2.1.1 Methyltransferases
    2.1.1.1
      R01269 S-Adenosyl-L-methionine + Nicotinamide + H+  S-Adenosyl-L-homocysteine + 1-Methylnicotinamide
    2.1.1.2
      R01883 S-Adenosyl-L-methionine + Guanidinoacetate  S-Adenosyl-L-homocysteine + Creatine
    2.1.1.3
      R04153 Dimethylsulfonioacetate + L-Homocysteine  S-Methylthioglycolate + L-Methionine + H+
    2.1.1.4
      R03130 S-Adenosyl-L-methionine + N-Acetylserotonin  S-Adenosyl-L-homocysteine + Melatonin
      R04905 S-Adenosyl-L-methionine + 5-Hydroxyindoleacetate  S-Adenosyl-L-homocysteine + 5-Methoxyindoleacetate
    2.1.1.5
      R02821 Betaine + L-Homocysteine  N,N-Dimethylglycine + L-Methionine
    2.1.1.6
      R07330 S-Adenosyl-L-methionine + Catechol  S-Adenosyl-L-homocysteine + Guaiacol
      R00827 S-Adenosyl-L-methionine + Catechol  S-Adenosyl-L-homocysteine + o-Methoxyphenol
      R02534 S-Adenosyl-L-methionine + L-Noradrenaline  S-Adenosyl-L-homocysteine + L-Normetanephrine
      R02920 S-Adenosyl-L-methionine + L-Adrenaline  S-Adenosyl-L-homocysteine + L-Metanephrine
      R03304 S-Adenosyl-L-methionine + 3,4-Dihydroxyphenylacetate  S-Adenosyl-L-homocysteine + Homovanillate
      R04301 S-Adenosyl-L-methionine + Dopamine  S-Adenosyl-L-homocysteine + 3-Methoxytyramine
      R04762 2-Hydroxyestrone + S-Adenosyl-L-methionine  2-Methoxyestrone + S-Adenosyl-L-homocysteine
      R04764 2-Hydroxyestradiol + S-Adenosyl-L-methionine  2-Methoxy-17beta-estradiol + S-Adenosyl-L-homocysteine
      R04881 S-Adenosyl-L-methionine + 3,4-Dihydroxyphenylethyleneglycol  S-Adenosyl-L-homocysteine + 3-Methoxy-4-hydroxyphenylethyleneglycol
      R04887 S-Adenosyl-L-methionine + 3,4-Dihydroxymandelate  S-Adenosyl-L-homocysteine + 3-Methoxy-4-hydroxymandelate
    2.1.1.7
      R01721 S-Adenosyl-L-methionine + Nicotinate  S-Adenosyl-L-homocysteine + N-Methylnicotinate
    2.1.1.8
      R02155 S-Adenosyl-L-methionine + Histamine  S-Adenosyl-L-homocysteine + N-Methylhistamine
    2.1.1.9
      R01235 Thiol + S-Adenosyl-L-methionine  Methyl thioether + S-Adenosyl-L-homocysteine
      R04931 L-Selenocysteine + S-Adenosyl-L-methionine  Se-Methyl-L-selenocysteine + S-Adenosyl-L-homocysteine
    2.1.1.10
      R11063 S-Methyl-L-methionine + L-Homocysteine  2 L-Methionine
      R00650 S-Adenosyl-L-methionine + L-Homocysteine  S-Adenosyl-L-homocysteine + L-Methionine
    2.1.1.11
      R04237 S-Adenosyl-L-methionine + Magnesium protoporphyrin  S-Adenosyl-L-homocysteine + Magnesium protoporphyrin monomethyl ester
    2.1.1.12
      R00649 S-Adenosyl-L-methionine + L-Methionine  S-Adenosyl-L-homocysteine + S-Methyl-L-methionine
      R04772 S-Adenosyl-L-methionine + L-Selenomethionine  S-Adenosyl-L-homocysteine + Se-Methylselenomethionine
    2.1.1.13
      R00946 5-Methyltetrahydrofolate + L-Homocysteine  Tetrahydrofolate + L-Methionine
      R09365 Selenohomocysteine + 5-Methyltetrahydropteroyltri-L-glutamate  L-Selenomethionine + Tetrahydropteroyltri-L-glutamate
    2.1.1.14
      R04405 5-Methyltetrahydropteroyltri-L-glutamate + L-Homocysteine  Tetrahydropteroyltri-L-glutamate + L-Methionine
      R09365 Selenohomocysteine + 5-Methyltetrahydropteroyltri-L-glutamate  L-Selenomethionine + Tetrahydropteroyltri-L-glutamate
    2.1.1.15
      R01349 S-Adenosyl-L-methionine + Fatty acid  S-Adenosyl-L-homocysteine + Fatty acid methyl ester
    2.1.1.16
      R03410 S-Adenosyl-L-methionine + Phospholipid olefinic fatty acid  S-Adenosyl-L-homocysteine + Phospholipid methylene fatty acid
      R01320 S-Adenosyl-L-methionine + Phosphatidyl-N-dimethylethanolamine  S-Adenosyl-L-homocysteine + Phosphatidylcholine
      R03424 S-Adenosyl-L-methionine + Phosphatidyl-N-methylethanolamine  S-Adenosyl-L-homocysteine + Phosphatidyl-N-dimethylethanolamine
    2.1.1.17
      R02056 S-Adenosyl-L-methionine + Phosphatidylethanolamine  S-Adenosyl-L-homocysteine + Phosphatidyl-N-methylethanolamine
    2.1.1.18
      R04396 S-Adenosyl-L-methionine + 1,4-alpha-D-Glucooligosaccharide  S-Adenosyl-L-homocysteine + Oligosaccharide containing 6-methyl-D-glucose units
    2.1.1.19
      R02573 Trimethylsulfonium + Tetrahydrofolate  Dimethyl sulfide + 5-Methyltetrahydrofolate
    2.1.1.20
      R00367 S-Adenosyl-L-methionine + Glycine  S-Adenosyl-L-homocysteine + Sarcosine
    2.1.1.21
      R01586 Methylamine + L-Glutamate  Ammonia + N-Methyl-L-glutamate
    2.1.1.22
      R02144 S-Adenosyl-L-methionine + Carnosine  S-Adenosyl-L-homocysteine + beta-Alanyl-N(pi)-methyl-L-histidine
    2.1.1.25
      R01239 S-Adenosyl-L-methionine + Phenol  S-Adenosyl-L-homocysteine + Anisole
    2.1.1.26
      R03746 S-Adenosyl-L-methionine + 2-Iodophenol  S-Adenosyl-L-homocysteine + 2-Iodophenol methyl ether
    2.1.1.27
      R02384 S-Adenosyl-L-methionine + Tyramine  S-Adenosyl-L-homocysteine + N-Methyltyramine
    2.1.1.28
      R04033 S-Adenosyl-L-methionine + Phenylethanolamine  S-Adenosyl-L-homocysteine + N-Methylphenylethanolamine
      R02533 S-Adenosyl-L-methionine + L-Noradrenaline  S-Adenosyl-L-homocysteine + L-Adrenaline
    2.1.1.33
      R00600 S-Adenosyl-L-methionine + tRNA guanine  S-Adenosyl-L-homocysteine + tRNA containing N7-methylguanine
    2.1.1.34
      R02917 S-Adenosyl-L-methionine + tRNA guanine  S-Adenosyl-L-homocysteine + tRNA containing 2'-O-methylguanosine
    2.1.1.35
      R00594 S-Adenosyl-L-methionine + tRNA containing uridine at position 54  S-Adenosyl-L-homocysteine + tRNA containing ribothymidine at position 54
    2.1.1.37
      R00380 S-Adenosyl-L-methionine + DNA  S-Adenosyl-L-homocysteine + 5-Methylcytosine in DNA
      R04858 S-Adenosyl-L-methionine + DNA cytosine  S-Adenosyl-L-homocysteine + 5-Methylcytosine in DNA
    2.1.1.38
      R03633 S-Adenosyl-L-methionine + O-Demethylpuromycin  S-Adenosyl-L-homocysteine + Puromycin
      R05676 N-Acetyl-O-demethylpuromycin + S-Adenosyl-L-methionine  N-Acetylpuromycin + S-Adenosyl-L-homocysteine
    2.1.1.39
      R01189 S-Adenosyl-L-methionine + myo-Inositol  S-Adenosyl-L-homocysteine + L-Bornesitol
    2.1.1.40
      R01188 S-Adenosyl-L-methionine + myo-Inositol  S-Adenosyl-L-homocysteine + D-Bornesitol
    2.1.1.41
      R04427 S-Adenosyl-L-methionine + Zymosterol  S-Adenosyl-L-homocysteine + Fecosterol
      R07481 Cycloartenol + S-Adenosyl-L-methionine  24-Methylidenecycloartanol + S-Adenosyl-L-homocysteine
    2.1.1.42
      R10824 S-Adenosyl-L-methionine + 3'-Hydroxyflavone  S-Adenosyl-L-homocysteine + 3'-Methoxyflavone
      R03587 S-Adenosyl-L-methionine + Luteolin  S-Adenosyl-L-homocysteine + Chrysoeriol
    2.1.1.44
      R01169 L-Histidine + 3 S-Adenosyl-L-methionine + H+  Hercynine + 3 S-Adenosyl-L-homocysteine
      R04436 S-Adenosyl-L-methionine + N,N-Dimethylhistidine  S-Adenosyl-L-homocysteine + Hercynine
      R10523 S-Adenosyl-L-methionine + L-Histidine  S-Adenosyl-L-homocysteine + Nalpha-Methylhistidine
      R10524 S-Adenosyl-L-methionine + Nalpha-Methylhistidine  S-Adenosyl-L-homocysteine + N,N-Dimethylhistidine
    2.1.1.45
      R02101 dUMP + 5,10-Methylenetetrahydrofolate  Dihydrofolate + dTMP
    2.1.1.46
      R07331 S-Adenosyl-L-methionine + 4'-Hydroxyisoflavone  S-Adenosyl-L-homocysteine + 4'-Methoxyisoflavone
      R02931 S-Adenosyl-L-methionine + Genistein  S-Adenosyl-L-homocysteine + Biochanin A
      R06564 Daidzein + S-Adenosyl-L-methionine  Formononetin + S-Adenosyl-L-homocysteine
    2.1.1.47
      R01972 S-Adenosyl-L-methionine + Indolepyruvate  S-Adenosyl-L-homocysteine + (R)-3-(Indol-3-yl)-2-oxobutyrate
      R01973 S-Adenosyl-L-methionine + Indolepyruvate  S-Adenosyl-L-homocysteine + 3-Methylindolepyruvate
    2.1.1.49
      R02808 S-Adenosyl-L-methionine + Amine  S-Adenosyl-L-homocysteine + Methylated amine
      R02174 S-Adenosyl-L-methionine + Tryptamine  S-Adenosyl-L-homocysteine + N-Methyltryptamine
      R02910 S-Adenosyl-L-methionine + Serotonin  S-Adenosyl-L-homocysteine + N-Methylserotonin
      R08537 S-Adenosyl-L-methionine + N-Methylserotonin  S-Adenosyl-L-homocysteine + Bufotenine
    2.1.1.50
      R03554 S-Adenosyl-L-methionine + Loganate  S-Adenosyl-L-homocysteine + Loganin
      R05834 S-Adenosyl-L-methionine + Secologanate  S-Adenosyl-L-homocysteine + Secologanin
    2.1.1.53
      R01153 S-Adenosyl-L-methionine + Putrescine  S-Adenosyl-L-homocysteine + N-Methylputrescine
    2.1.1.54
      R01670 5,10-Methylenetetrahydrofolate + dCMP  Dihydrofolate + Deoxy-5-methylcytidylate
    2.1.1.55
      R00599 S-Adenosyl-L-methionine + tRNA adenine  S-Adenosyl-L-homocysteine + tRNA containing N6-methyladenine
    2.1.1.56
      R03805 S-Adenosyl-L-methionine + G(5')pppPur-mRNA + H+  S-Adenosyl-L-homocysteine + m7G(5')pppR-mRNA
    2.1.1.57
      R03922 S-Adenosyl-L-methionine + m7G(5')pppR-mRNA  S-Adenosyl-L-homocysteine + m7G(5')pppRm-mRNA
    2.1.1.59
      R04145 S-Adenosyl-L-methionine + Cytochrome c L-lysine  S-Adenosyl-L-homocysteine + Cytochrome c N6-methyl-L-lysine
      R03875 Protein lysine + S-Adenosyl-L-methionine  Protein N6-methyl-L-lysine + S-Adenosyl-L-homocysteine
      R04866 S-Adenosyl-L-methionine + Protein N6-methyl-L-lysine  S-Adenosyl-L-homocysteine + Protein N6,N6-dimethyl-L-lysine
      R04867 S-Adenosyl-L-methionine + Protein N6,N6-dimethyl-L-lysine  S-Adenosyl-L-homocysteine + Protein N6,N6,N6-trimethyl-L-lysine
    2.1.1.60
      R04062 S-Adenosyl-L-methionine + Calmodulin L-lysine  S-Adenosyl-L-homocysteine + Calmodulin N6-methyl-L-lysine
      R03875 Protein lysine + S-Adenosyl-L-methionine  Protein N6-methyl-L-lysine + S-Adenosyl-L-homocysteine
      R04866 S-Adenosyl-L-methionine + Protein N6-methyl-L-lysine  S-Adenosyl-L-homocysteine + Protein N6,N6-dimethyl-L-lysine
      R04867 S-Adenosyl-L-methionine + Protein N6,N6-dimethyl-L-lysine  S-Adenosyl-L-homocysteine + Protein N6,N6,N6-trimethyl-L-lysine
    2.1.1.61
      R00601 S-Adenosyl-L-methionine + tRNA containing 5-(aminomethyl)-2-thiouridine  S-Adenosyl-L-homocysteine + tRNA containing 5-[(methylamino)methyl]-2-thiouridylate
    2.1.1.62
      R03788 S-Adenosyl-L-methionine + m7G(5')pppAm-mRNA  S-Adenosyl-L-homocysteine + m7G(5')pppm6Am-mRNA
    2.1.1.63
      R04314 DNA containing 6-O-methylguanine + [Protein]-L-cysteine  Protein S-methyl-L-cysteine + DNA containing guanine
    2.1.1.64
      R12657 S-Adenosyl-L-methionine + 3-Demethylubiquinol  S-Adenosyl-L-homocysteine + Ubiquinol
      R08781 2-Polyprenyl-3-methyl-5-hydroxy-6-methoxy-1,4-benzoquinone + S-Adenosyl-L-methionine  Ubiquinone + S-Adenosyl-L-homocysteine
    2.1.1.65
      R03623 S-Adenosyl-L-methionine + Licodione  S-Adenosyl-L-homocysteine + 2'-O-Methyllicodione
    2.1.1.67
      R03701 S-Adenosyl-L-methionine + Thiopurine  S-Adenosyl-L-homocysteine + 6-Methylmercaptopurine
      R08236 6-Mercaptopurine + S-Adenosyl-L-methionine  6-Methylmercaptopurine + S-Adenosyl-L-homocysteine
      R08239 6-Thioinosine-5'-monophosphate + S-Adenosyl-L-methionine  6-Methylthiopurine 5'-monophosphate ribonucleotide + S-Adenosyl-L-homocysteine
      R08246 6-Thioguanosine monophosphate + S-Adenosyl-L-methionine  6-Methylthioguanosine monophosphate + S-Adenosyl-L-homocysteine
    2.1.1.68
      R03366 S-Adenosyl-L-methionine + Caffeate  S-Adenosyl-L-homocysteine + Ferulate
      R02379 S-Adenosyl-L-methionine + 5-Hydroxyferulic acid  S-Adenosyl-L-homocysteine + Sinapate
      R06574 Caffeic aldehyde + S-Adenosyl-L-methionine  Coniferyl aldehyde + S-Adenosyl-L-homocysteine
      R06575 Caffeyl alcohol + S-Adenosyl-L-methionine  Coniferyl alcohol + S-Adenosyl-L-homocysteine
      R06576 5-Hydroxyconiferaldehyde + S-Adenosyl-L-methionine  Sinapoyl aldehyde + S-Adenosyl-L-homocysteine
      R06577 5-Hydroxyconiferyl alcohol + S-Adenosyl-L-methionine  Sinapyl alcohol + S-Adenosyl-L-homocysteine
    2.1.1.69
      R02882 S-Adenosyl-L-methionine + Bergaptol  S-Adenosyl-L-homocysteine + Bergapten
      R08538 S-Adenosyl-L-methionine + 5-Hydroxyxanthotoxin  S-Adenosyl-L-homocysteine + Isopimpinellin
    2.1.1.70
      R02982 S-Adenosyl-L-methionine + Xanthotoxol  S-Adenosyl-L-homocysteine + Xanthotoxin
    2.1.1.71
      R03424 S-Adenosyl-L-methionine + Phosphatidyl-N-methylethanolamine  S-Adenosyl-L-homocysteine + Phosphatidyl-N-dimethylethanolamine
      R01320 S-Adenosyl-L-methionine + Phosphatidyl-N-dimethylethanolamine  S-Adenosyl-L-homocysteine + Phosphatidylcholine
    2.1.1.72
      R02961 S-Adenosyl-L-methionine + DNA adenine  S-Adenosyl-L-homocysteine + DNA 6-methylaminopurine
    2.1.1.74
      R12548 5,10-Methylenetetrahydrofolate + tRNA containing uridine at position 54 + NADH + H+  Tetrahydrofolate + tRNA containing ribothymidine at position 54 + NAD+
      R03704 5,10-Methylenetetrahydrofolate + tRNA containing uridine at position 54 + FADH2  Tetrahydrofolate + tRNA containing ribothymidine at position 54 + FAD
    2.1.1.75
      R03571 S-Adenosyl-L-methionine + Apigenin  S-Adenosyl-L-homocysteine + Acacetin
    2.1.1.76
      R02157 S-Adenosyl-L-methionine + Quercetin  S-Adenosyl-L-homocysteine + 3-O-Methylquercetin
      R05035 S-Adenosyl-L-methionine + Kaempferol  S-Adenosyl-L-homocysteine + 3-Methoxyapigenin
    2.1.1.77
      R04190 S-Adenosyl-L-methionine + Protein L-isoaspartate  S-Adenosyl-L-homocysteine + Protein L-isoaspartate methyl ester
    2.1.1.78
      R03731 S-Adenosyl-L-methionine + Isoorientin  S-Adenosyl-L-homocysteine + Isoscoparine

This hierarchy is Enzymatic Reactions.
KEGG BRITE hierarchy br08201
